Pathway: isopentenyl diphosphate biosynthesis via DXP pathway
Organism: Bacillus pumilus (strain SAFR-032)

Class: Isoprenoid biosynthesis

Sub-pathway: isopentenyl diphosphate from 1-deoxy-D-xylulose 5-phosphate
Step 1 of 6: 1-deoxy-D-xylulose 5-phosphate reductoisomerase, gene dxr (BPUM_1554), UniProt A8FDB9, EC 1.1.1.267
  1-deoxy-D-xylulose 5-phosphate + NADPH + H(+) => 2-C-methyl-D-erythritol 4-phosphate + NADP(+) [RHEA:13717]
  Cofactors: Mg(2+), Mn(2+)
  Function: Catalyzes the NADPH-dependent rearrangement and reduction of 1-deoxy-D-xylulose-5-phosphate (DXP) to 2-C-methyl-D-erythritol 4-phosphate (MEP).
  Evidence for the pathway: by sequence model
Step 2 of 6: 2-C-methyl-D-erythritol 4-phosphate cytidylyltransferase, gene ispD (BPUM_0075), UniProt A8F958, EC 2.7.7.60
  2-C-methyl-D-erythritol 4-phosphate + CTP + H(+) = 4-CDP-2-C-methyl-D-erythritol + diphosphate [RHEA:13429]
  Evidence for the pathway: by sequence model
Step 3 of 6: 4-diphosphocytidyl-2-C-methyl-D-erythritol kinase, gene ispE (BPUM_0030), UniProt A8F913, EC 2.7.1.148
  4-CDP-2-C-methyl-D-erythritol + ATP = 4-CDP-2-C-methyl-D-erythritol 2-phosphate + ADP + H(+) [RHEA:18437]
  Function: Catalyzes the phosphorylation of the position 2 hydroxy group of 4-diphosphocytidyl-2C-methyl-D-erythritol.
  Evidence for the pathway: by sequence model
Step 4 of 6: 2-C-methyl-D-erythritol 2,4-cyclodiphosphate synthase, gene ispF (BPUM_0076), UniProt A8F959, EC 4.6.1.12
  4-CDP-2-C-methyl-D-erythritol 2-phosphate = 2-C-methyl-D-erythritol 2,4-cyclic diphosphate + CMP [RHEA:23864]
  Cofactors: a divalent metal cation
  Evidence for the pathway: by sequence model
Step 5 of 6: 4-hydroxy-3-methylbut-2-en-1-yl diphosphate synthase (flavodoxin), gene ispG (BPUM_2235), UniProt A8FF87, EC 1.17.7.3
  (2E)-4-hydroxy-3-methylbut-2-enyl diphosphate + oxidized [flavodoxin] + H2O + 2 H(+) = 2-C-methyl-D-erythritol 2,4-cyclic diphosphate + reduced [flavodoxin] [RHEA:43604]
  Cofactors: [4Fe-4S] cluster
  Function: Converts 2C-methyl-D-erythritol 2,4-cyclodiphosphate (ME-2,4cPP) into 1-hydroxy-2-methyl-2-(E)-butenyl 4-diphosphate.
  Evidence for the pathway: by sequence model
Step 6 of 6: 4-hydroxy-3-methylbut-2-enyl diphosphate reductase, gene ispH (BPUM_2249), UniProt A8FFA1, EC 1.17.7.4
  isopentenyl diphosphate + 2 oxidized [2Fe-2S]-[ferredoxin] + H2O = (2E)-4-hydroxy-3-methylbut-2-enyl diphosphate + 2 reduced [2Fe-2S]-[ferredoxin] + 2 H(+) [RHEA:24488]
  dimethylallyl diphosphate + 2 oxidized [2Fe-2S]-[ferredoxin] + H2O = (2E)-4-hydroxy-3-methylbut-2-enyl diphosphate + 2 reduced [2Fe-2S]-[ferredoxin] + 2 H(+) [RHEA:24825]
  Cofactors: [4Fe-4S] cluster
  Function: Catalyzes the conversion of 1-hydroxy-2-methyl-2-(E)-butenyl 4-diphosphate (HMBPP) into a mixture of isopentenyl diphosphate (IPP) and dimethylallyl diphosphate (DMAPP). Acts in the terminal step of the DOXP/MEP pathway for isoprenoid precursor biosynthesis.
  Evidence for the pathway: by sequence model
